Des-acyl Ghrelin on Insulin Sensitivity and Macrophage Polarization in Adipose Tissue
Effects of Des-acyl Ghrelin on Insulin Sensitivity and Macrophage Polarization in Adipose Tissue. Fang Yuan, et al. J Transl Int Med. 2021 Jun;9(2):84-97. PMC8386331, F8

Illustration of putative signaling pathways. Des-acyl ghrelin improves adipose insulin sensitivity at least partially through modulating the polarization of macrophages via PPARγ/PTEN/AKT/mTOR signaling pathway.
